An enzyme

The enzyme described above: Deleted entry
EC 4.2.99.5
Class: Lyases > Carbon-oxygen lyases > Other carbon-oxygen lyases

Comment
* Deleted entry: polyglucuronide lyase

History
* EC 4.2.99.5 created 1965, deleted 1972
